A drug

Properties:
- Formula: C28H32FN3O6. HCl
- Exact mass: 561.2042
- Mol weight: 562.03

Efficacy:
- Antineoplastic, Transcriptional co-factors inhibitor

Targets:
- CREBBP/EP300

Pathways of the targets:
- cAMP signaling pathway (hsa04024)
- HIF-1 signaling pathway (hsa04066)
- FoxO signaling pathway (hsa04068)
- Cell cycle (hsa04110)
- Pathways in cancer (hsa05200)

The drug described above: Pocenbrodib hydrochloride (USAN)
KEGG drug D12925

Classification:
- Target-based classification of drugs > Enzymes > Transferases (EC2) > Acyltransferases > CREBBP/EP300

Comment:
- Chemical structure group: DG03313

Cross-references:
- PubChem: 497621338
